COL6A6: pathway-derived functional interactions
Reactome functional interaction network. Organism: Homo sapiens.

COL6A6 is functionally linked, without direction, to [same complex] COL6A1, COL6A2.